# [CysO sulfur-carrier protein]-S-L-cysteine hydrolase
EC 3.13.1.6
Class: Hydrolases > Acting on carbon-sulfur bonds > Acting on carbon-sulfur bonds
Systematic name: [CysO sulfur-carrier protein]-S-L-cysteine sulfohydrolase
Also called: mec (gene name)

Reaction
- [CysO sulfur-carrier protein]-Gly-NH-CH2-C(O)-S-L-cysteine + H2O = [CysO sulfur-carrier protein]-Gly-NH-CH2-COOH + L-cysteine

Reactions in KEGG
- [Sulfur-carrier protein]-Gly-NH-CH2-C(O)-S-L-cysteine <=> [Sulfur-carrier protein]-Gly-Gly-L-Cys (R11523)
- [Sulfur-carrier protein]-Gly-Gly-L-Cys + H2O <=> L-Cysteine + Sulfur-carrier protein (R11524)

Substrates
- [CysO sulfur-carrier protein]-Gly-NH-CH2-C(O)-S-L-cysteine; H2O

Products
- [CysO sulfur-carrier protein]-Gly-NH-CH2-COOH; L-cysteine

Comment
- Requires Zn2+. The enzyme, characterized from the bacterium Mycobacterium tuberculosis, participates in an L-cysteine biosynthesis pathway. It acts on the product of EC 2.5.1.113, [CysO sulfur-carrier protein]-thiocarboxylate-dependent cysteine synthase.

Orthologs
- [CysO sulfur-carrier protein]-S-L-cysteine hydrolase (mec, K21140)

History
- EC 3.13.1.6 created 2017

References
- Burns KE et al. Reconstitution of a new cysteine biosynthetic pathway in Mycobacterium tuberculosis. J Am Chem Soc 127:11602-3 (2005) PMID:16104727
